docosanoyl-CoA + O2 = (2E)-docosenoyl-CoA + H2O2
Rhea reaction RHEA:78571

Left side:
- docosanoyl-CoA [docosanoyl-CoA(4−)]: CHEBI:65059; formula C43H74N7O17P3S, charge -4; SMILES CCCCCCCCCCCCCCCCCCCCCC(=O)SCCNC(=O)CCNC(=O)[C@H](O)C(C)(C)COP(=O)([O-])OP(=O)([O-])OC[C@H]1O[C@@H](n2cnc3c(N)ncnc32)[C@H](O)[C@@H]1OP(=O)([O-])[O-]
- O2 [dioxygen]: CHEBI:15379; formula O2, charge 0; SMILES O=O
Right side:
- (2E)-docosenoyl-CoA [trans-2-docosenoyl-CoA(4−)]: CHEBI:74692; formula C43H72N7O17P3S, charge -4; SMILES CCCCCCCCCCCCCCCCCCC/C=C/C(=O)SCCNC(=O)CCNC(=O)[C@H](O)C(C)(C)COP(=O)([O-])OP(=O)([O-])OC[C@H]1O[C@@H](n2cnc3c(N)ncnc32)[C@H](O)[C@@H]1OP(=O)([O-])[O-]
- H2O2 [hydrogen peroxide]: CHEBI:16240; formula H2O2, charge 0; SMILES OO
Reaction SMILES (left to right): CCCCCCCCCCCCCCCCCCCCCC(=O)SCCNC(=O)CCNC(=O)[C@H](O)C(C)(C)COP(=O)([O-])OP(=O)([O-])OC[C@H]1O[C@@H](N2C=NC3=C2N=CN=C3N)[C@H](O)[C@@H]1OP(=O)([O-])[O-].O=O>>CCCCCCCCCCCCCCCCCCC/C=C/C(=O)SCCNC(=O)CCNC(=O)[C@H](O)C(C)(C)COP(=O)([O-])OP(=O)([O-])OC[C@H]1O[C@@H](N2C=NC3=C2N=CN=C3N)[C@H](O)[C@@H]1OP(=O)([O-])[O-].[H]OO[H]
Status: approved, chemically balanced.
Gene Ontology function: GO:0120524 long-chain fatty acyl-CoA oxidase activity
Specific form of: a long-chain 2,3-saturated fatty acyl-CoA + O2 = a long-chain (2E)-enoyl-CoA + H2O2 (RHEA:78851)

Enzymes curated in Swiss-Prot (7 proteins, 7 organisms):
- Homo sapiens (Human): ACOX1, Peroxisomal acyl-coenzyme A oxidase 1 (Q15067; physiological direction left-to-right; experimental; PMID:17458872)
- Bos taurus (Bovine): ACOX1, Peroxisomal acyl-coenzyme A oxidase 1 (Q3SZP5; physiological direction left-to-right; by similarity)
- Cavia porcellus (Guinea pig): ACOX1, Peroxisomal acyl-coenzyme A oxidase 1 (Q9Z1N0; physiological direction left-to-right; by similarity)
- Mus musculus (Mouse): Acox1, Peroxisomal acyl-coenzyme A oxidase 1 (Q9R0H0; physiological direction left-to-right; by similarity)
- Phascolarctos cinereus (Koala): ACOX1, Peroxisomal acyl-coenzyme A oxidase 1 (Q8HYL8; physiological direction left-to-right; by similarity)
- Pongo abelii (Sumatran orangutan) (Pongo pygmaeus abelii): ACOX1, Peroxisomal acyl-coenzyme A oxidase 1 (Q5RC19; physiological direction left-to-right; by similarity)
- Rattus norvegicus (Rat): Acox1, Peroxisomal acyl-coenzyme A oxidase 1 (P07872; physiological direction left-to-right; by similarity)
